MKRN1 protein (gene MKRN1, UniProt A2VDX6, BMDBP01756)

Organism: Bos taurus
Type: enzyme
General function: Carbohydrate transport and metabolism

Associated metabolites:
trans-Aconitic acid; Zinc